Type: small molecule
Organism: Homo sapiens

Targets:
1. [this small molecule] up-regulates the quantity of trans-dodec-2-enoyl-CoA(4-) (small molecule) as its precursor. PMID 18227065

Regulator: lauroyl-CoA(4-)
Identifier: CHEBI:57375